Xeroderma Pigmentosum C: A Valuable Tool to Decipher the Signaling Pathways in Skin Cancers
Xeroderma Pigmentosum C: A Valuable Tool to Decipher the Signaling Pathways in Skin Cancers. A. Nasrallah, et al. Oxid Med Cell Longev. 2021;2021:6689403. PMC8495593, F2

The key targets of UVR in the PI3K/AKT/mTOR-S6K1 pathway. UVB exposure can cause various alterations in the PI3K/AKT/mTOR-S6K1 pathway where any functional loss of PTEN or RPTP-κ or hyperactivity of EGFR, Src, or AKT would eventually lead to constitutive cell survival, protein synthesis, cell cycle progression, and proliferation, which are the hallmarks of skin carcinogenesis. “Created with http://BioRender.com/.”

Candidate Homo sapiens genes, from OCR of the figure and alias matching: RHEB, PTEN, TSC2, TSC1
